Organism: Neisseria meningitidis serogroup C / serotype 2a (strain ATCC 700532 / DSM 15464 / FAM18)

Sub-pathway: 5-aminolevulinate from L-glutamyl-tRNA(Glu)
Step 1 of 2: Glutamyl-tRNA reductase, gene hemA (NMC0518), UniProt A1KSI5, EC 1.2.1.70
  (S)-4-amino-5-oxopentanoate + tRNA(Glu) + NADP(+) = L-glutamyl-tRNA(Glu) + NADPH + H(+) [RHEA:12344]
  Evidence for the pathway: by sequence model
Step 2 of 2: Glutamate-1-semialdehyde 2,1-aminomutase, gene hemL (NMC0354), UniProt A1KS34, EC 5.4.3.8
  (S)-4-amino-5-oxopentanoate = 5-aminolevulinate [RHEA:14265]
  Cofactors: pyridoxal 5'-phosphate
  Location: Cytoplasm
  Evidence for the pathway: by sequence model

Sub-pathway: coproporphyrinogen-III from 5-aminolevulinate
Step 4 of 4: Uroporphyrinogen decarboxylase, gene hemE (NMC0733), UniProt A1KT40, EC 4.1.1.37
  uroporphyrinogen III + 4 H(+) = coproporphyrinogen III + 4 CO2 [RHEA:19865]
  Location: Cytoplasm
  Function: Catalyzes the decarboxylation of four acetate groups of uroporphyrinogen-III to yield coproporphyrinogen-III.
  Evidence for the pathway: by sequence model

Pathway: protoporphyrin-IX biosynthesis (porphyrin-containing compound metabolism) in Neisseria meningitidis serogroup C / serotype 2a (strain ATCC 700532 / DSM 15464 / FAM18).
